4-aminobutanoate degradation III (MetaCyc pathway; reactions matched in BKMS-react)

1. 4-aminobutanoate + 2-oxoglutarate = succinate semialdehyde + L-glutamate
   enzyme: acetylornithine transaminase (EC 2.6.1.11) [Saccharomyces cerevisiae S288C ARG8; Escherichia coli K-12 argD; Arabidopsis thaliana WIN1; Bacillus subtilis subsp. subtilis str. 168 argD]; beta-alanine—2-oxoglutarate transaminase (EC 2.6.1.120); 4-aminobutyrate-2-oxoglutarate transaminase (EC 2.6.1.19) [Homo sapiens ABAT; Mus musculus Abat; Saccharomyces cerevisiae S288C UGA1; Escherichia coli K-12 gabT, puuE; Bacillus subtilis subsp. subtilis str. 168 gabT]; alanine transaminase (EC 2.6.1.2) [Homo sapiens GPT, GPT2; Mus musculus Gpt, Gpt2; Saccharomyces cerevisiae S288C ALT1; Escherichia coli K-12 alaA, alaC; Arabidopsis thaliana ALAAT1, ALAAT2, GGAT1, GGAT2]; (S)-3-amino-2-methylpropionate transaminase (EC 2.6.1.22) [Homo sapiens ABAT; Mus musculus Abat; Bacillus subtilis subsp. subtilis str. 168 gabT]; diamine transaminase (EC 2.6.1.29) [Escherichia coli K-12 patA]; 5-aminovalerate transaminase (EC 2.6.1.48) [Escherichia coli K-12 gabT]
   note: natural substrates
   ids: KEGG R01648; MetaCyc GABATRANSAM-RXN; SABIO-RK 1785; BRENDA BR47437
2. succinate semialdehyde + NADP+ + H2O = succinate + NADPH + H+
   enzyme: succinate-semialdehyde dehydrogenase [NAD(P)+] (EC 1.2.1.16) [Saccharomyces cerevisiae S288C UGA2; Escherichia coli K-12 sad]; succinate-semialdehyde dehydrogenase (NAD+) (EC 1.2.1.24) [Homo sapiens ALDH2, ALDH5A1; Mus musculus Aldh2, Aldh5a1; Escherichia coli K-12 puuC; Arabidopsis thaliana ALDH5F1]; 2,5-dioxovalerate dehydrogenase (EC 1.2.1.26) [Bacillus subtilis subsp. subtilis str. 168 gucD]; succinate-semialdehyde dehydrogenase (NADP+) (EC 1.2.1.79) [Escherichia coli K-12 gabD; Bacillus subtilis subsp. subtilis str. 168 gabD]; aldose reductase (EC 1.1.1.21) [Homo sapiens AKR1B1; Mus musculus Akr1b7, Akr1b8, Akr1b1; Saccharomyces cerevisiae S288C GRE3]
   note: NADH (see R00713); natural substrates
   ids: KEGG R00714; MetaCyc RXN0-5293,SUCCSEMIALDDEHYDROG-RXN; SABIO-RK 1086; BRENDA BR29388
3. succinate semialdehyde + NAD+ + H2O = succinate + NADH + H+
   enzyme: succinate-semialdehyde dehydrogenase [NAD(P)+] (EC 1.2.1.16) [Saccharomyces cerevisiae S288C UGA2; Escherichia coli K-12 sad]; aminobutyraldehyde dehydrogenase (EC 1.2.1.19) [Homo sapiens ALDH1A1, ALDH9A1, ALDH2; Mus musculus Aldh1a1, Aldh9a1, Aldh2; Escherichia coli K-12 patD, puuC; Arabidopsis thaliana ALDH10A8, ALDH10A9]; glycolaldehyde dehydrogenase (EC 1.2.1.21) [Escherichia coli K-12 aldA]; succinate-semialdehyde dehydrogenase (NAD+) (EC 1.2.1.24) [Homo sapiens ALDH2, ALDH5A1; Mus musculus Aldh2, Aldh5a1; Escherichia coli K-12 puuC; Arabidopsis thaliana ALDH5F1]; 2,5-dioxovalerate dehydrogenase (EC 1.2.1.26) [Bacillus subtilis subsp. subtilis str. 168 gucD]; aldehyde dehydrogenase (NAD+) (EC 1.2.1.3) [Homo sapiens ALDH1A1, ALDH1B1, ALDH3A2, ALDH3B2, ALDH7A1, ALDH9A1, ALDH2; Mus musculus Aldh1a1, Aldh1a7, Aldh1b1, Aldh3a2, Aldh3b2, Aldh3b3, Aldh7a1, Aldh9a1, Aldh2; Saccharomyces cerevisiae S288C ALD2, ALD3, HFD1; Arabidopsis thaliana ALDH22A1, ALDH2B4, ALDH2B7, ALDH2C4, ALDH3F1, ALDH3H1, ALDH3I1, ALDH7B4; Bacillus subtilis subsp. subtilis str. 168 ywdH, aldX, dhaS, aldY]; succinate-semialdehyde dehydrogenase (NADP+) (EC 1.2.1.79) [Escherichia coli K-12 gabD; Bacillus subtilis subsp. subtilis str. 168 gabD]; L-glutamate gamma-semialdehyde dehydrogenase (EC 1.2.1.88) [Homo sapiens ALDH4A1; Mus musculus Aldh4a1; Saccharomyces cerevisiae S288C PUT2; Escherichia coli K-12 putA; Arabidopsis thaliana ALDH12A1; Bacillus subtilis subsp. subtilis str. 168 putC, rocA]
   note: NADP+ (ec 1.2.1.16, see R00714); natural substrates
   ids: KEGG R00713; MetaCyc RXN0-5293_WOP,SUCCINATE-SEMIALDEHYDE-DEHYDROGENASE-RXN; SABIO-RK 1085; BRENDA BR29388_WOP
Gene names in square brackets are Swiss-Prot proteins with that EC number.